Candidate Homo sapiens genes, from OCR of the figure and alias matching: BID, BAD, BAX

Caption: Oxidative stress promotes the activation of programmed cell death initiated by intrinsic apoptotic signaling in the mitochondria or extrinsic apoptotic signaling by death receptor pathways in CRC cells. [Apaf 1, Apoptotic protease activating factor 1; BAD, Bcl-2-Associated agonist of cell death; BAX, Bcl-2-associated X protein; Bcl-2, B-cell lymphoma-2; BID, BH3-interacting domain death agonist; cyto c, cytochrome c; tBID, C-terminal fragment termed truncated Bid]
Paper: Different Roles of Apoptosis and Autophagy in the Development of Human Colorectal Cancer. Giulia Orlandi, et al. Int J Mol Sci. 2023 Jun;24(12). PMC10299161, F4
Pathway figure: Oxidative stress promotes the activation of programmed cell death initiated by intrinsic apoptotic signaling in the mitochondria or extrinsic apoptotic signaling by death receptor pathways in CRC cells
